Schematic showing hypothesised regulation of MT-2A gene expression by zinc.(1) Increased extracellular zinc is transported into the cell by the cellular zinc importer, ZIP1
Zinc-induced upregulation of metallothionein (MT)-2A is predicted by gene expression of zinc transporters in healthy adults. Anna Chu, et al. Genes Nutr. 2015 Nov;10(6):44. PMC4596130, F3

Schematic showing hypothesised regulation of MT-2A gene expression by zinc.(1) Increased extracellular zinc is transported into the cell by the cellular zinc importer, ZIP1. (2) Higher concentration of intracellular zinc can activate transcription factor, MTF-1. (3) Zinc ions also can indirectly modulate the coactivator, C/EBPα, through the PI3K–Akt signalling pathway. (4) Activated MTF-1 and C/EBPα can translocate into the nucleus, binding to the promoter region of MT-2A gene, upregulating gene transcription. (5) Upregulation of gene expression can eventuate in increased MT-2A protein. (6) Higher concentration of MT serves to sequester intracellular zinc, thereby creating a negative feedback signal within the cell. PTP-1 protein tyrosine phosphatase-1β, PI3K phosphoinositide 3-kinase, GSK-3 glycogen synthase kinase-3, C/EBPα CCAAT/enhancer binding protein-α, MTF-1 metal-regulatory transcription factor-1, MRE metal-responsive element

Text mining of the figure suggests these Homo sapiens genes: AKT3, PIK3CB, AKT1, SLC39A1, PTPN1, PIK3R6, PIK3R4, PIK3CA, PIK3CD, GSK3A, PIK3CG, PIK3R3, MTF1, GSK3B, MT2A, AKT2, PIK3R5
